Intracellular Signalling Through PGD2 receptor and Prostaglandin D2
Source: PathBank, through Pathway Commons. Organism: Homo sapiens.
Genes (10): ADCY2, GNAS, GNB1, GNGT1, PRKACB, PRKAR1A, PRKAR1B, PRKAR2A, PRKAR2B, PTGDR
Small molecules (4): 3',5'-cyclic AMP; ATP; diphosphate(4-); prostaglandin D2
The pairs below are inferred automatically from reactions and complexes. Any citations are for those, not for the pair itself.

Relations between its molecules:
- ADCY2 changes the state of PRKAR1A, PRKAR1B, PRKAR2A, PRKAR2B [PMID 1677768, 2001286, 2114169, 3104109, 6328915, 7589461 and 23 more].
- GNAS changes the state of PRKAR1A, PRKAR1B [PMID 1677768, 2001286, 2114169, 3104109, 6328915, 7589461 and 26 more]; PRKAR2A, PRKAR2B [PMID 1677768, 2001286, 2114169, 3104109, 6328915, 7589461 and 23 more].
- ATP is consumed under control of ADCY2 [PMID 7814360, 12834807, 14734786]; GNAS.
- ATP is used to produce 3',5'-cyclic AMP [PMID 6285339, 7814360, 12724328, 12834807, 14734786, 15521361]; diphosphate(4-).
- ADCY2 controls production of 3',5'-cyclic AMP [PMID 7814360, 12834807, 14734786]; diphosphate(4-).
- GNAS controls production of 3',5'-cyclic AMP [PMID 11895442, 12724320, 15598656]; diphosphate(4-).
- PRKACB controls transport of the chemical 3',5'-cyclic AMP.
- PTGDR controls transport of the chemical prostaglandin D2.
- Found in complexes with one another: GNB1, GNGT1 [PMID 9739091, 25733868].